Text mining of the figure suggests these Homo sapiens genes: MAP3K5, CASP2, CASP3, CASP4, CASP5, CASP6, CASP7, CASP8, CASP9, CASP10, CASP12, CASP14, CASP1, MAPK8, MAPK9, MAPK10

Caption: Schematic overview of the hypothesized molecular mechanism underlying of ES effects on lung cancer cells. ES, Ecliptasaponin A.
Paper: Ecliptasaponin A induces apoptosis through the activation of ASK1/JNK pathway and autophagy in human lung cancer cells. Jia Han, et al. Ann Transl Med. 2019 Oct;7(20):539. PMC6861768, F7
Pathway figure: Schematic overview of the hypothesized molecular mechanism underlying of ES effects on lung cancer cells
